KIF3A: pathway-derived functional interactions
Reactome functional interaction network. Organism: Homo sapiens.

- KIF3A acts on [activation] GLI1, GLI2, GLI3, SUFU.
- KIF3A is functionally linked, without direction, to [same complex, same reaction, shared input] SMO.
- KIF3A is functionally linked, without direction, to [same complex, shared input] ACTR10, ACTR1A, ARCN1, ARRB1, ARRB2, CAPZA1, CAPZA2, CAPZA3, CAPZB, CLUAP1, COPA, COPB1, COPB2, COPE, COPG1, COPG2, COPZ1, COPZ2, DCTN1, DCTN2, DCTN3, DCTN4, DCTN5, DCTN6, DYNC2H1, DYNC2I1, DYNC2I2, DYNC2LI1, DYNLL1, DYNLL2, DYNLRB1, DYNLRB2, IFT122, IFT140, IFT172, IFT20, IFT22, IFT25, IFT27, IFT43, IFT46, IFT52, IFT56, IFT57, IFT70B, IFT74, IFT80, IFT81, IFT88, KDELR1, KDELR2, KDELR3, KIF3B, KIF3C, KIFAP3, RAB1B, RAB4A, SEC22B, SURF4, TMED10, TMED2, TMED3, TMED7, TMED9, TRAF3IP1, TTC21B, WDR19, WDR35.
- KIF3A is functionally linked, without direction, to [same reaction] BOC, CDON, FUZ, GAS1, GAS8, INTU, KIF7, MKS1, OFD1, PTCH1, RPGRIP1L, SHH.
- KIF3A is functionally linked, without direction, to [shared input] ACTR1B, BNIP1, DYNC1H1, DYNC1I1, DYNC1I2, DYNC1LI1, DYNC1LI2, HLA-DPA1, HLA-DPB1, HLA-DQA1, HLA-DQA2, HLA-DQB1, HLA-DQB2, HLA-DRA, HLA-DRB1, HLA-DRB3, HLA-DRB4, HLA-DRB5, NBAS, OSBPL1A, RAB7A, RILP, RINT1, SPTBN2, STX18, USE1, ZW10.